EC 3.4.24.16: neurolysin (BRENDA) (part 5 of 6)
Reaction: Preferential cleavage in neurotensin: Pro10-/-Tyr

Function:
- hNLN presents a prolate ellipsoidal shape consisting of two major domains that enclose the narrow catalytic channel. The enclosed cavity structure restricts substrate length. hNLN contains the conserved HExxH zinc-binding motif, which is a signature of the MA clan of metallopeptidases. In hNLN, the residues His474, His478 and Glu503 take part in the coordination of the catalytic zinc ion. NLN structure analysis, mechanism of peptide binding, detailed overview. The large hydrophobic side chains of Ile12NT2 and Leu13NT2 may be attracted by the strong hydrophobicity of the S3' (Leu558 and Phe599) and aromatic S4' residues (Phe226, Tyr339). A single hydrogen bond between Tyr610 and Tyr11NT2 contributes to the recognition of the peptide's main chain. In addition, Arg554 (S4') offers an anchor point for the carboxyl-terminus of NT2 via salt bridge formation. Overall, peptide stabilization occurs through mainchain interactions with the observed subsites within the catalytic cavity but with these interactions not imposing a strict substrate specificity; Homo sapiens [Teixeira 2018]
- evolution (the enzyme belongs to the M3 metallopeptidase family); Rattus norvegicus, Mus musculus, Homo sapiens, Sus scrofa, Bos taurus [Checler 2018]
- malfunction (brain membranes of mice lacking neurolysin are nearly devoid of the non-AT1, non-AT2 angiotensin binding site); Mus musculus [Wangler 2012]
- metabolism (a network of proteases may be required for complete degradation of peptides localized in mitochondria. Mechanism of peptide binding); Homo sapiens [Teixeira 2018]
- physiological function (Nln secreted from B16F10-Nex2 melanoma cells might be able control angiogenesis. Nln hydrolyses several substrates that are affected by brain injury); Mus musculus [Checler 2018]
- physiological function (neurolysin cleaves mitochondrial targeting peptides); Homo sapiens [Teixeira 2018]
- physiological function (neuropeptidases specialize in the hydrolysis of the small bioactive peptides that play a variety of signaling roles in the nervous and endocrine systems. Neuropeptidase neurolysin helps control the levels of the dopaminergic circuit modulator neurotensin and is a member of a fold group that includes the antihypertensive target angiotensin converting enzyme); Rattus norvegicus [Hines 2014]
- physiological function (peptidase neurolysin is an endogenous cerebroprotective mechanism in acute neurodegenerative disorders. The enzyme is linked to neuronal cell death. Significant increase (about twofold) in quantity and activity of membrane Nln in ischemia-affected parts of the mouse brain. Enzyme Nln may play a role in processes modulating the brain's response to stroke); Mus musculus [Karamyan 2019]
- physiological function (the enzyme is involved in peptidergic systems that play a role in pathogenesis of stroke and resistance to ischemic injury and/or post-stroke brain recovery. Neurolysin may play a role in processes modulating the brain's response to stroke and its recovery after stroke); Mus musculus [Rashid 2014]
- physiological function (the enzyme serves as non-AT1, non-AT2 binding site for angiotensins in the rodent brain and testis, the binding of neurolysin is inhibited by enzyme substrates, peptide screening and competitive binding assays, detailed overview); Rattus norvegicus [Swindle 2013]

Expression:
- up-regulated (membrane-bound Nln is up-regulated in mouse brain regions (frontoparietal cortex, striatum, and hippocampus) after stroke); Mus musculus [Checler 2018]
- up-regulated (membrane-bound endopeptidase neurolysin is up-regulated in different parts of mouse brain affected by focal ischemia-reperfusion in a middle cerebral artery occlusion model of stroke, up-regulation of neurolysin occurs in post-ischemic brain regions); Mus musculus [Rashid 2014]
- up-regulated (the enzyme is upregulated in mouse brain after stroke. Upregulation of Nln does not appear to be transcriptionally or translationally regulated, but rather depends on translocation of cytosolic Nln to the membranes and mitochondria); Mus musculus [Karamyan 2019]

Localisation:
- truncated enzyme NLN lacking the first 25 aa (region containing the mTP as predicted by TargetP) is not localized in the mitochondria; Homo sapiens [Teixeira 2018]
- cell surface; Rattus norvegicus [Kadonosono 2007a]
- cytosol; Sus scrofa, Rattus norvegicus, Bos taurus, Mus musculus [Millican 1991, Barrett 2004, Bertazolli-Filho 2007, Karamyan 2019]
- cytosol (shorter form of neurolysin, lacking the cleavable mitochondrial targeting sequence, remains in the cytosol); Rattus norvegicus [Barrett 2004]
- membrane; Sus scrofa, Mus musculus, Homo sapiens, Bos taurus [Millican 1991, Wangler 2012, Karamyan 2019, Checler 2018]
- membrane (EP24.16c is the cytosolic/membrane-bound enzyme form); Sus scrofa [Rioli 1998]
- membrane (membrane-bound endopeptidase); Mus musculus [Rashid 2014]
- membrane (plasma membrane); Homo sapiens [Krause 1997]
- membrane (synaptic); Rattus norvegicus [Checler 1986]
- membrane (synaptic and fundus membranes in brain); Mus musculus [Kitabgi 2006]
- membrane (synaptic and smooth muscle cell membranes in brain); Canis lupus familiaris [Kitabgi 2006]
- membrane (synaptosomal); Cavia porcellus [Yoshikawa 1988]
- membrane (the enzyme is not attached by a glycosyl-phosphatidylinositol anchor in the emembrane, the enzyme can not be released from the membrane upon trypsinolysis); Rattus norvegicus [Barelli 1993]
- membrane (the membrane-associated enzyme form increases during neuronal differentation and appears to be responsible for the overall augmentation of endopeptidase activity observed during neuronal maturation); Mus musculus [Vincent 1996b]
- membrane (the transfectants exhibit a membrane-associated form of endopeptidase-24.16, the catalytic site of which clearly faces the extracellular domain); Rattus norvegicus [Vincent 1997]
- mitochondrion; Rattus norvegicus, Homo sapiens, Sus scrofa, Mus musculus, Bos taurus [Barrett 1995, Krause 1997, Barrett 2004, Wangler 2016, Karamyan 2019, Checler 2018]
- mitochondrion (EP24.16m is the mitochondrial enzyme form); Sus scrofa [Rioli 1998]
- mitochondrion (intermembrane space); Rattus norvegicus [Serizawa 1995]
- mitochondrion (longer form of neurolysin that contains a cleavable mitochondrial targeting sequence at the N-terminus); Rattus norvegicus [Barrett 2004]
- mitochondrion (tagged full-length NLN (hNLN1-704)); Homo sapiens [Teixeira 2018]
- mitoplast; Homo sapiens [Teixeira 2018]
- plasma membrane; Rattus norvegicus [Checler 2018]
- soluble (the enzyme secreted from astrocytes would act in the extracellular space, thereby restricting diffusion of released neurotensin); Mus musculus [Vincent 1996b]
- synapse; Mus musculus [Kitabgi 2006]
- synapse (synaptosomal fraction); Canis lupus familiaris [Kitabgi 2006]

Source tissue:
- membrane-bound Nln is up-regulated in mouse brain regions (frontoparietal cortex, striatum, and hippocampus) after stroke; Mus musculus [Checler 2018]
- no activity in the duodenum; Rattus norvegicus [Checler 1989]
- upregulation of Nln does not appear to be transcriptionally or translationally regulated, but rather depends on translocation of cytosolic Nln to the membranes and mitochondria; Mus musculus [Karamyan 2019]
- astrocyte; Rattus norvegicus [Checler 1993, Mentlein 1994]
- astrocyte (contain only soluble enzyme); Mus musculus [Vincent 1996b]
- B16F10-Nex2 cell; Mus musculus [Checler 2018]
- B16F10-Nex2 cell (melanoma cell line); Mus musculus [Paschoalin 2007]
- bladder; Rattus norvegicus [Checler 1993]
- brain; Rattus norvegicus, Sus scrofa, Cavia porcellus, Homo sapiens, Mus musculus, Canis lupus familiaris, Bos taurus [Dahms 1992, Checler 1986, Checler 1989, Yoshikawa 1988, Vincent 1996a, Dauch 1991, Checler 1993, Vincent 1997, Millican 1991, Dauch 1995, Barrett 2004, Kadonosono 2007a, Kadonosono 2007b, Kitabgi 2006, Kadonosono 2008, Wangler 2012, Swindle 2013, Teixeira 2018, Checler 2018]
- brain (membrane preparations of frontoparietal cortex, striatum, and hippocampus isolated from the ischemic hemisphere of mouse brain 24 h after reperfusion reveal a statistically significant over 2fold increase in quantity and activity of neurolysin compared with sham-operated controls, no effect on the cerebellar enzyme activity. Functional up-regulation of neurolysin in frontoparietal cortical membranes for at least 7 days after stroke appears not to be transcriptionally or translationally regulated, but rather depends on translocation of cytosolic neurolysin to the membranes and mitochondria); Mus musculus [Rashid 2014]
- brain (the enzyme is upregulated in mouse brain after stroke); Mus musculus [Karamyan 2019]
- cecum; Rattus norvegicus [Checler 1989, Checler 1993]
- ciliary body; Rattus norvegicus, Bos taurus [Bertazolli-Filho 2007]
- colon; Rattus norvegicus [Checler 1989, Checler 1993]
- corpus striatum; Mus musculus [Rashid 2014]
- duodenum; Rattus norvegicus [Checler 1993]
- epithelium (ciliary); Rattus norvegicus, Bos taurus [Bertazolli-Filho 2007]
- esophagus; Rattus norvegicus [Checler 1993]
- eye; Rattus norvegicus, Bos taurus [Bertazolli-Filho 2007]
- forebrain; Mus musculus [Karamyan 2019]
- frontoparietal cortex; Mus musculus [Rashid 2014]
- gastric fundus; Rattus norvegicus [Checler 2018]
- gastric smooth muscle; Rattus norvegicus [Checler 2018]
- gastrointestinal tract; Homo sapiens, Rattus norvegicus, Mus musculus, Sus scrofa [Teixeira 2018, Checler 2018]
- heart; Rattus norvegicus, Sus scrofa [Checler 1989, Barrett 2004]
- heart (low activity); Rattus norvegicus [Checler 1993]
- HeLa cell; Homo sapiens [Krause 1997]
- hippocampus; Mus musculus [Rashid 2014]
- HT-29 cell (colon cancer cell line); Homo sapiens [Kitabgi 2006]
- ileum; Rattus norvegicus, Canis lupus familiaris [Checler 1989, Barelli 1988, Checler 1993, Barelli 1994, Checler 2018]
- ileum (longitudinal smooth muscle membranes and circular smooth muscle membranes); Canis lupus familiaris [Kitabgi 2006]
- intestine; Homo sapiens, Bos taurus [Checler 2018]
- jejunum; Rattus norvegicus [Checler 1993]
- kidney; Rattus norvegicus, Sus scrofa [Checler 1989, Checler 1993, Barelli 1993, Oliveira 2001a, Oliveira 2001b, Barrett 2004]
- liver; Rattus norvegicus, Sus scrofa [Barrett 1995, Checler 1989, Checler 1993, Serizawa 1995, Oliveira 2002, Barrett 2004]
- lung; Rattus norvegicus, Sus scrofa [Checler 1989, Checler 1993, Barrett 2004]
- melanoma cell; Mus musculus [Checler 2018]
- N1E-115 cell; Mus musculus [Checler 2018]
- N1E-115 cell (neuroblastoma cells); Mus musculus [Kitabgi 2006]
- neuron (contains both soluble and membrane-associated enzyme); Mus musculus [Vincent 1996b]
- neuron (primary); Mus musculus [Karamyan 2019]
- neuron (primary culture); Mus musculus [Kitabgi 2006]
- neuron (primary cultured cells); Rattus norvegicus, Mus musculus, Homo sapiens, Sus scrofa, Bos taurus [Checler 2018]
- skeletal muscle; Rattus norvegicus [Checler 1989]
- smooth muscle cell (ileum, longitudinal and circular); Canis lupus familiaris [Kitabgi 2006]
- spleen; Rattus norvegicus, Sus scrofa [Checler 1989, Checler 1993, Barrett 2004]
- stomach; Rattus norvegicus [Checler 1989, Checler 1993]
- testis; Rattus norvegicus, Sus scrofa [Checler 1989, Rodd 1995, Checler 1993, Rioli 2003, Barrett 2004, Swindle 2013]
- trigeminal ganglion; Rattus norvegicus [Jeske 2006]
- vascular endothelial cell; Bos taurus [Cotter 2004]

Post-translational modification:
- no modification (no glycoprotein); Rattus norvegicus [Serizawa 1995]
- no modification (the enzyme contains no glycosyl-phosphatidylinositol anchor); Rattus norvegicus [Checler 1993]
- side-chain modification (glycoprotein); Sus scrofa [Millican 1991]

Variants:
- dominant-negative G protein mutants used to selectively disrupt Gialpha- and Gbetagamma-mediated signaling pathways attenuated strain-dependent increases for the enzyme; Bos taurus [Cotter 2004]
- generation of Nln knockout C57BL6; Mus musculus [Checler 2018]
- 606A (a cleavage site mutant with altered substrate specificity); Rattus norvegicus [Lorenzon 2010]
- E475A (site-directed mutagenesis, mutation of the catalytic glutamate residue, a catalytically compromised enzyme mutant that sediments more rapidly in the presence of saturating amounts of the dynorphin A(1-8) substrate compared to the wild-type enzyme); Rattus norvegicus [Hines 2014]
- E475Q (site-directed mutagenesis, the residue Glu475 coordinates a water molecule involved in the nucleophilic attack of the scissile bond and replacing this residue with glutamine (hNLNE475Q) results in a dramatic reduction of enzyme activity); Homo sapiens [Teixeira 2018]
- E502A (complete loss of enzymatic activity); Rattus norvegicus [Rioli 2003]
- G608A (site-directed mutagenesis, the mutation does not affect the overall fold of the protein, the mutant shows altered substrate specificity and kinetics with fluorogenic peptide substrates compared to the wild-type enzyme); Rattus norvegicus [Machado 2007]
- H160A (site-directed mutagenesis, mutation of a surface histidine involved in a divalent cation-mediated lattice contact in the original neurolysin crystals); Rattus norvegicus [Hines 2014]
- H473A (complete loss of enzymatic activity); Rattus norvegicus [Rioli 2003]
- H474A (complete loss of enzymatic activity); Rattus norvegicus [Rioli 2003]
- H477A (complete loss of enzymatic activity); Rattus norvegicus [Rioli 2003]
- R470E/T499R (site-directed mutagenesis of the substrate recognition residues leads to a swap of substrate specificity from thimet oligopeptidase to neurolysin, EC 3.4.24.16, the mutant cleaves neurolysin sites, overview); Rattus norvegicus [Lim 2007]
- Y606A (site-directed mutagenesis, the mutation does not affect the overall fold of the protein, the mutant shows altered substrate specificity and kinetics with fluorogenic peptide substrates compared to the wild-type enzyme); Rattus norvegicus [Machado 2007]
- Y606F (a cleavage site mutant with altered substrate specificity); Rattus norvegicus [Lorenzon 2010]
- Y606F (site-directed mutagenesis, the mutation does not affect the overall fold of the protein, the mutant shows altered substrate specificity and kinetics with fluorogenic peptide substrates compared to the wild-type enzyme); Rattus norvegicus [Machado 2007]
- Y610L (marked change in substrate specificity with 3fold higher binding efficiency to matrix metalloproteinase MMP-2/9 substrate (7-methoxy-coumarin-4-yl)acetyl-RPKPYA-Nva-WMK(2,4-dinitrophenyl)-NH2 with glutamic acid at the P2' amino acid position); Rattus norvegicus [Kadonosono 2008]

Subunits:
- Gly608 of NEL contributes to the flexibility of the loops formed by residues 600-612, i.e. GHLAGGYDGQYYG, in NEL, overview; Rattus norvegicus [Machado 2007]
- hNLN presents a prolate ellipsoidal shape consisting of two major domains that enclose the narrow catalytic channel, NLN structure analysis, overview; Homo sapiens [Teixeira 2018]
- structural comparison between neurolysin and MMP-9, overview; Rattus norvegicus [Kadonosono 2007a]
- structure analysis and comparisons, modelling, overview; Rattus norvegicus [Lorenzon 2010]
- three-dimensional structure, comparison to EC 3.4.24.15; Mus musculus [Kitabgi 2006]
- x * 75000, SDS-PAGE; Sus scrofa [Millican 1991]
- x * 75000, recombinant His6-tagged enzyme, SDS-PAGE; Rattus norvegicus [Wangler 2016]
- x * 80202, calculation from nucleotide sequence; Rattus norvegicus [Dauch 1995]
- monomer; Rattus norvegicus [Barrett 2004]
- monomer (1 * 70000, SDS-PAGE); Rattus norvegicus, Sus scrofa [Dahms 1992, Barelli 1993]
- monomer (1 * 75000, SDS-PAGE); Rattus norvegicus [Barelli 1988]

Molecular weight:
- 55000-63000 Da (gel filtration); Homo sapiens [Krause 1997]
- 66000-70000 Da (gel filtration); Rattus norvegicus, Sus scrofa [Dahms 1992]
- 70000 Da (1 * 70000, SDS-PAGE); Rattus norvegicus, Sus scrofa [Dahms 1992, Barelli 1993]
- 70000-75000 Da (gel filtration); Rattus norvegicus [Barelli 1988, Barelli 1993]
- 75000 Da (1 * 75000, SDS-PAGE); Rattus norvegicus [Barelli 1988]
- 75000 Da (x * 75000, SDS-PAGE); Sus scrofa [Millican 1991]
- 78000 Da; Rattus norvegicus [Barrett 2004]
- 80202 Da (x * 80202, calculation from nucleotide sequence); Rattus norvegicus [Dauch 1995]

pH optimum:
- 7.2 (assay at); Rattus norvegicus [Wangler 2016]
- 7.4 (assay at); Rattus norvegicus, Mus musculus [Kadonosono 2007a, Machado 2007, Paschoalin 2007]
- 7.5 (assay at); Rattus norvegicus [Lim 2007, Hines 2014]
- 7.5-7.6; Rattus norvegicus [Serizawa 1995]
- 8.2 (assay at); Homo sapiens [Teixeira 2018]

pH range:
- pH-dependence of wild-type and mutant enzymes, overview; Rattus norvegicus [Machado 2007]

Temperature optimum:
- 37 °C (assay at); Rattus norvegicus, Mus musculus, Homo sapiens [Kadonosono 2007a, Machado 2007, Lim 2007, Paschoalin 2007, Hines 2014, Wangler 2016, Teixeira 2018]

Stability:
- 0.001 mM Zn2+ stabilizes; Rattus norvegicus, Sus scrofa [Dahms 1992]
- up to two cycles of freezing and thawing of the purified rNln do not significantly affect the purified recombinant enzyme's specific activity; Rattus norvegicus [Wangler 2016]

Storage:
- a gradual decrease of the specific activity is observed in preparations kept longer than 6 months at -80°C; Rattus norvegicus [Wangler 2016]

Crystal structure:
- crystal structure analysis and comparisons, overview; Rattus norvegicus [Lorenzon 2010]
- purified enzyme with bound inhibitor R2, hanging drop vapor diffusion, mixing 2 ml of 48 mM protein in the presence of 5fold stoichiometric excess of inhibitor R2 with 1 ml of well solution containing 0.1 M HEPES, pH 7.0, 0.1 M LiSO4,2 mM 2-mercaptoethanol, and 12-15% PEG 4000, 4°C, X-ray diffraction structure determination and analysis at 2.8 A resolution; Rattus norvegicus [Hines 2014]
- purified recombinant enzyme mutant NLNE475Q in complex with the products of neurotensin cleavage, X-ray diffraction structure determination and analysis at 2.7 A resolution; Homo sapiens [Teixeira 2018]
- purified recombinant mutant R470E/T499R, hanging drop vapour diffusion method, 4°C, 0.001 ml of 10 mg/ml protein is mixed with 0.001 ml of well solution containing 100 mM sodium cacodylate, pH 6.5, 100 mM magnesium acetate, 2 mM 2-mercaptoethanol, and 12-14% w/v polyethylene glycol 6000, cryoprotection by 25% glycerol, X-ray diffraction structure determination and analysis at 2.2 A resolution; Rattus norvegicus [Lim 2007]
- recombinant enzyme from Escherichia coli, hanging-drop vapor-diffusion method; Rattus norvegicus [Lian 2000]

Cloning:
- enzyme cloning from isolated ciliary body and liver, expression analysis; Rattus norvegicus [Bertazolli-Filho 2007]
- enzyme cloning from isolated ciliary body, expression analysis; Bos taurus [Bertazolli-Filho 2007]
- exhibits 60.2% homology with EC 3.4.24.15; Rattus norvegicus [Dauch 1995]
- expressed in HEK293 cells; Mus musculus [Wangler 2012]
- expression of GST-tagged wild-type and mutant enzymes in Escherichia coli strain DH5alpha; Rattus norvegicus [Machado 2007]
- expression of His-tagged enzyme in Escherichia coli strain BL21(DE3); Mus musculus [Paschoalin 2007]
- expression of neurolysin gene fron brain ligated to the C-terminal half of the alpha-agglutinin gene with a FLAG tag sequence in Saccharomyces cerevisiae at the cell surface, construction of a molecular displaying plasmid; Rattus norvegicus [Kadonosono 2007b]
- expression of the FLAG-tagged brain enzyme in Saccharomyces cerevisiae strain BJ2168 on the cell surface, subcloning in Escherichia coli strain DH5alpha; Rattus norvegicus [Kadonosono 2007a]
- expression of wild-type and mutant enzymes in Escherichia coli strain BL21(DE3); Rattus norvegicus [Lim 2007]
- gene NLN; Rattus norvegicus, Mus musculus, Homo sapiens, Sus scrofa, Bos taurus [Checler 2018]
- gene NLN, sequence comparisons and phylogenetic tree, transient transfection of HeLa cells with C-terminally myc-tagged full-length human NLN (hNLN1-704) followed by immunolocalization reveals a typical mitochondrial pattern. Transfection with a construct lacking the first 25 aa (region containing the mTP as predicted by TargetP) abolishes the mitochondrial localization of hNLN; Homo sapiens [Teixeira 2018]
- overexpressed in human kidney cells, HK293 cells. The transfectants exhibit a membrane-associated form of endopeptidase-24.16, the catalytic site of which clearly faces the extracellular domain. Transfected cells are unable to secrete the enzyme; Rattus norvegicus [Vincent 1997]
- overexpression of enzyme form EP24.16m and EP24.16c in Escherichia coli; Sus scrofa [Rioli 1998]
- recombinant enzyme expression in Escherichia coli; Rattus norvegicus [Hines 2014]
- recombinant expression of N-terminally His6-tagged enzyme in Escherichia coli; Rattus norvegicus [Wangler 2016]

References:
[Dahms 1992] Dahms, P.; Mentlein, R. Purification of the main somatostatin-degrading proteases from rat and pig brains, their action on other neuropeptides, and their identification as endopeptidases 24.15 and 24.16 (1992), Eur. J. Biochem., 208, 145-154.
[Rioli 1998] Rioli, V.; Kato, A.; Portaro, F.C.V.; Cury, G.K.; te Kaat, K.; Vincent, B.; Checler, F.; Camargo, A.C.M.; Glucksman, M.J.; Roberts, J.L.; Hirose, S.; Ferro, E.S. Neuropeptide specificity and inhibition of recombinant isoforms of the endopeptidase 3.4.24.16 family: comparison with the related recombinant endopeptidase 3.4.24.15 (1998), Biochem. Biophys. Res. Commun., 250, 5-11.
[Barrett 1995] Barrett, A.J.; Brown, M.A.; Dando, P.M.; Knight, C.G.; McKie, N.; Rawlings, N.D.; Serizawa, A. Thimet oligopeptidase and oligopeptidase M or neurolysin (1995), Methods Enzymol., 248, 529-556.
[Checler 1986] Checler, F.; Vincent, J.P.; Kitabgi, P. Purification and characterization of a novel neurotensin-degrading peptidase from rat brain synaptic membranes (1986), J. Biol. Chem., 261, 11274-11281.
[Checler 1989] Checler, F.; Barelli, H.; Vincent, J.P. Tissue distribution of a novel neurotensin-degrading metallopeptidase. An immunological approach using monospecific polyclonal antibodies (1989), Biochem. J., 257, 549-554.
[Yoshikawa 1988] Yoshikawa, S.; Tashiro, T.; Takahashi, K. Specificity of action on neuropeptides of an endopeptidase from the synaptosomal membranes of guinea pig brain (1988), J. Biochem., 104, 1007-1010.
[Barelli 1988] Barelli, H.; Vincent, J.P.; Checler, F. Peripheral inactivation of neurotensin. Isolation and characterization of a metallopeptidase from rat ileum (1988), Eur. J. Biochem., 175, 481-489.
[Vincent 1996a] Vincent, B.; Vincent, J.P.; Checler, F. Purification and characterization of human endopeptidase 3.4.24.16. Comparison with the porcine counterpart indicates a unique cleavage site on neurotensin (1996), Brain Res., 709, 51-58.
[Vincent 1996b] Vincent, B.; Beaudet, A.; Dauch, P.; Vincent, J.P.; Checler, F. Distinct properties of neuronal and astrocytic endopeptidase 3.4.24.16: a study on differentiation, subcellular distribution, and secretion processes (1996), J. Neurosci., 16, 5049-5059.
[Krause 1997] Krause, D.R.; Piva, T.J.; Brown, S.B.; Ellem, K.A.O. Characterization and localization of mitochondrial oligopeptidase (MOP) (EC 3.4.24.16) activity in the human cervical adenocarcinoma cell line HeLa (1997), J. Cell. Biochem., 66, 297-308.
[Rodd 1995] Rodd, D.; Hersh, L.B. Endopeptidase 24.16B. A new variant of endopeptidase 24.16 (1995), J. Biol. Chem., 270, 10056-10061.
[Dauch 1991] Dauch, P.; Vincent, J.P.; Checler, F. Specific inhibition of endopeptidase 24.16 by dipeptides (1991), Eur. J. Biochem., 202, 269-276.
[Checler 1993] Checler, F.; Barelli, H.; Dauch, P.; Vincent, B.; Dive, V.; Beaudet, A.; Daniel, E.E.; Fox-Threlkeld, J.E.T.; Masuo, Y.; Vincent, J.P. Recent advances on endopeptidase-3.4.24.16 (1993), Biochem. Soc. Trans., 21, 692-697.
[Barelli 1994] Barelli, H.; Fox-Threlkeld, J.E.T.; Dive, V.; Daniel, E.E.; Vincent, J.P.; Checler, F. Role of endopeptidase 3.4.24.16 in the catabolism of neurotensin, in vivo, in the vascularly perfused dog ileum (1994), Br. J. Pharmacol., 112, 127-132.
[Mentlein 1994] Mentlein, R.; Dahms, P. Endopeptidases 24.16 and 24.15 are responsible for the degradation of somatostatin, neurotensin, and other neuropeptides by cultivated rat cortical astrocytes (1994), J. Neurochem., 62, 27-36.
[Vincent 1997] Vincent, B.; Dauch, P.; Vincent J.P.; Checler, F. Stably transfected human cells overexpressing rat brain endopeptidase 3.4.24.16: biochemical characterization of the activity and expression of soluble and membrane-associated counterparts (1997), J. Neurochem., 68, 837-845.
[Millican 1991] Millican, P.E.; Kenny, A.J.; Turner, A.J. Purification and properties of a neurotensin-degrading endopeptidase from pig brain (1991), Biochem. J., 276, 583-591.
[Serizawa 1995] Serizawa, A.; Dando, P.M.; Barrett, A.J. Characterization of a mitochondrial metallopeptidase reveals neurolysin as a homologue of thimet oligopeptidase (1995), J. Biol. Chem., 276, 2092-2098.
[Dauch 1995] Dauch, P.; Vincent, J.P.; Checler, F. Molecular cloning and expression of rat brain endopeptidase 3.4.24.16 (1995), J. Biol. Chem., 270, 27266-27271.
[Barelli 1993] Barelli, H.; Vincent, J.P.; Checler, F. Rat kidney endopeptidase 24.16. Purification, physico-chemical characteristics and differential specificity towards opiates, tachykinins and neurotensin-related peptides (1993), Eur. J. Biochem., 211, 79-90.
[Lian 2000] Lian, W.; Chen, G.; Wu, D.; Brown, C.K.; Madauss, K.; Hersh, L.B.; Rodgers, D.W. Crystallization and preliminary analysis of neurolysin (2000), Acta Crystallogr. Sect. D, 56, 1644-1646.
[Oliveira 2001a] Oliveira, V.; Campos, M.; Hemerly, J.P.; Ferro, E.S.; Camargo, A.C.; Juliano, M.A.; Juliano, L. Selective neurotensin-derived internally quenched fluorogenic substrates for neurolysin (EC 3.4.24.16): comparison with thimet oligopeptidase (EC 3.4.24.15) and neprilysin (EC 3.4.24.11) (2001), Anal. Biochem., 292, 257-265.
[Oliveira 2001b] Oliveira, V.; Campos, M.; Melo, R.L.; Ferro, E.S.; Camargo, A.C.; Juliano, M.A.; Juliano, L. Substrate specificity characterization of recombinant metallo oligo-peptidases thimet oligopeptidase and neurolysin (2001), Biochemistry, 40, 4417-4425.
[Oliveira 2002] Oliveira, V.; Gatti, R.; Rioli, V.; Ferro, E.S.; Spisni, A.; Camargo, A.C.; Juliano, M.A.; Juliano, L. Temperature and salts effects on the peptidase activities of the recombinant metallooligopeptidases neurolysin and thimet oligopeptidase (2002), Eur. J. Biochem., 269, 4326-4334.
[Rioli 2003] Rioli, V.; Gozzo, F.C.; Heimann, A.S.; Linardi, A.; Krieger, J.E.; Shida, C.S.; Almeida, P.C.; Hyslop, S.; Eberlin, M.N.; Ferro, E.S. Novel natural peptide substrates for endopeptidase 24.15, neurolysin, and angiotensin-converting enzyme (2003), J. Biol. Chem., 278, 8547-8555.
[Cotter 2004] Cotter, E.J.; von Offenberg Sweeney, N.; Coen, P.M.; Birney, Y.A.; Glucksman, M.J.; Cahill, P.A.; Cummins, P.M. Regulation of endopeptidases EC3.4.24.15 and EC3.4.24.16 in vascular endothelial cells by cyclic strain: role of Gi protein signaling (2004), Arterioscler. Thromb. Vasc. Biol., 24, 457-463.
[Barrett 2004] Barrett, A.J.; Dando, P.M. Neurolysin (2004), Handbook of Proteolytic Enzymes(Barrett,A. J. ,Rawlings,N. D. ,Woessner,J. F. ,Eds. )Academic Press, 1, 356-360.
[Jeske 2006] Jeske, N.A.; Berg, K.A.; Cousins, J.C.; Ferro, E.S.; Clarke, W.P.; Glucksman, M.J.; Roberts, J.L. Modulation of bradykinin signaling by EP24.15 and EP24.16 in cultured trigeminal ganglia (2006), J. Neurochem., 97, 13-21.
[Kadonosono 2007a] Kadonosono, T.; Kato, M.; Ueda, M. Metallopeptidase, neurolysin, as a novel molecular tool for analysis of properties of cancer-producing matrix metalloproteinases-2 and -9 (2007), Appl. Microbiol. Biotechnol., 75, 1285-1291.
[Kadonosono 2007b] Kadonosono, T.; Kato, M.; Ueda, M. Substrate specificity of rat brain neurolysin disclosed by molecular display system and putative substrates in rat tissues (2007), Appl. Microbiol. Biotechnol., 75, 1353-1360.
[Machado 2007] Machado, M.F.; Rioli, V.; Dalio, F.M.; Castro, L.M.; Juliano, M.A.; Tersariol, I.L.; Ferro, E.S.; Juliano, L.; Oliveira, V. The role of Tyr605 and Ala607 of thimet oligopeptidase and Tyr606 and Gly608 of neurolysin in substrate hydrolysis and inhibitor binding (2007), Biochem. J., 404, 279-288.
[Bertazolli-Filho 2007] Bertazolli-Filho, R.; Coca-Prados, M.; Haddad, A.; Laicine, E.M. Molecular analysis of neurolysin expression in the rat and bovine ciliary body (2007), Curr. Eye Res., 32, 751-756.
[Lim 2007] Lim, E.J.; Sampath, S.; Coll-Rodriguez, J.; Schmidt, J.; Ray, K.; Rodgers, D.W. Swapping the substrate specificities of the neuropeptidases neurolysin and thimet oligopeptidase (2007), J. Biol. Chem., 282, 9722-9732.
[Paschoalin 2007] Paschoalin, T.; Carmona, A.K.; Rodrigues, E.G.; Oliveira, V.; Monteiro, H.P.; Juliano, M.A.; Juliano, L.; Travassos, L.R. Characterization of thimet oligopeptidase and neurolysin activities in B16F10-Nex2 tumor cells and their involvement in angiogenesis and tumor growth (2007), Mol. Cancer, 6, 44.
[Kitabgi 2006] Kitabgi, P. Inactivation of neurotensin and neuromedin N by Zn metallopeptidases (2006), Peptides, 27, 2515-2522.
[Kadonosono 2008] Kadonosono, T.; Kato-Murai, M.; Ueda, M. Alteration of substrate specificity of rat neurolysin from matrix metalloproteinase-2/9-type to -3-type specificity by comprehensive mutation (2008), Protein Eng. Des. Sel., 21, 507-513.
[Lorenzon 2010] Lorenzon, R.Z.; Cunha, C.E.; Marcondes, M.F.; Machado, M.F.; Juliano, M.A.; Oliveira, V.; Travassos, L.R.; Paschoalin, T.; Carmona, A.K. Kinetic characterization of the Escherichia coli oligopeptidase A (OpdA) and the role of the Tyr(607) residue (2010), Arch. Biochem. Biophys., 500, 131-136.
[Wangler 2012] Wangler, N.J.; Santos, K.L.; Schadock, I.; Hagen, F.K.; Escher, E.; Bader, M.; Speth, R.C.; Karamyan, V.T. Identification of membrane-bound variant of metalloendopeptidase neurolysin (EC 3.4.24.16) as the non-angiotensin type 1 (non-AT1), non-AT2 angiotensin binding site (2012), J. Biol. Chem., 287, 114-122.
[Swindle 2013] Swindle, J.D.; Santos, K.L.; Speth, R.C. Pharmacological characterization of a novel non-AT1, non-AT2 angiotensin binding site identified as neurolysin (2013), Endocrine, 44, 525-531.
[Hines 2014] Hines, C.S.; Ray, K.; Schmidt, J.J.; Xiong, F.; Feenstra, R.W.; Pras-Raves, M.; de Moes, J.P.; Lange, J.H.; Melikishvili, M.; Fried, M.G.; Mortenson, P.; Charlton, M.; Patel, Y.; Courtney, S.M.; Kruse, C.G.; Rodgers, D.W. Allosteric inhibition of the neuropeptidase neurolysin (2014), J. Biol. Chem., 289, 35605-35619.
[Rashid 2014] Rashid, M.; Wangler, N.J.; Yang, L.; Shah, K.; Arumugam, T.V.; Abbruscato, T.J.; Karamyan, V.T. Functional up-regulation of endopeptidase neurolysin during post-acute and early recovery phases of experimental stroke in mouse brain (2014), J. Neurochem., 129, 179-189.
[Wangler 2016] Wangler, N.J.; Jayaraman, S.; Zhu, R.; Mechref, Y.; Abbruscato, T.J.; Bickel, U.; Karamyan, V.T. Preparation and preliminary characterization of recombinant neurolysin for in vivo studies (2016), J. Biotechnol., 234, 105-115 .
[Teixeira 2018] Teixeira, P.F.; Masuyer, G.; Pinho, C.M.; Branca, R.M.M.; Kmiec, B.; Wallin, C.; Waermlaender, S.K.T.S.; Berntsson, R.P.; Ankarcrona, M.; Graeslund, A.; Lehtioe, J.; Stenmark, P.; Glaser, E. Mechanism of peptide binding and cleavage by the human mitochondrial peptidase neurolysin (2018), J. Mol. Biol., 430, 348-362 .
[Karamyan 2019] Karamyan, V.T. Peptidase neurolysin is an endogenous cerebroprotective mechanism in acute neurodegenerative disorders (2019), Med. Hypotheses, 131, 109309 .
[Checler 2018] Checler, F.; Ferro, E.S. Neurolysin from initial detection to latest advances (2018), Neurochem. Res., 43, 2017-2024 .